Organism: Homo sapiens
Source: CORUM
Cell line: HeLa cells
Purification: anti bait coimmunoprecipitation
Reference: PMID 10353251

Subunits (2):
- HIF1A (hypoxia inducible factor 1 subunit alpha): Hypoxia-inducible factor 1-alpha
- VHL (von Hippel-Lindau tumor suppressor): von Hippel-Lindau disease tumor suppressor

Complex: HIF1A-VHL complex
HIF1alpha is rapidly degraded by the proteasome under normal conditions, but is stabilized by hypoxia. Binding of pVHL to HIF1alpha targets HIF1alpa for destruction. The interaction between HIF-1alpha and pVHL is iron-dependent.
Functions: response to hypoxia; regulation of gene expression
